EC 4.2.1.77: trans-L-3-hydroxyproline dehydratase

Reaction catalysed:
- trans-3-hydroxy-L-proline = 1-pyrroline-2-carboxylate + H2O
Comments:
- Highly specific.
Class: Lyases (EC 4.-.-.-) > Carbon-oxygen lyases (EC 4.2.-.-) > Hydro-lyases (EC 4.2.1.-)
Rhea reactions: trans-3-hydroxy-L-proline = 1-pyrroline-2-carboxylate + H2O (RHEA:10320)
Pathways recorded on its proteins:
- Amino-acid degradation (1)

Swiss-Prot proteins (23 in 23 organisms):
- Agrobacterium fabrum (strain C58 / ATCC 33970) (Agrobacterium tumefaciens (strain C58)): Atu4684 (A9CH01)
- Ancylobacter novellus (strain ATCC 8093 / DSM 506 / JCM 20403 / CCM 1077 / IAM 12100 / NBRC 12443 / NCIMB 10456) (Starkeya novella): Snov_0155 (D7A0Y1)
- Azospirillum brasilense: lhpH (V5YXI5)
- Bacillus cereus (strain ATCC 10987 / NRS 248): BCE_0994 (Q73CS0)
- Bacillus cereus (strain ATCC 14579 / DSM 31 / CCUG 7414 / JCM 2152 / NBRC 15305 / NCIMB 9373 / NCTC 2599 / NRRL B-3711): BC_0905 (Q81HB1)
- Bacillus thuringiensis subsp. konkukian (strain 97-27): prdF (Q6HMS9)
- Bos taurus (Bovine): L3HYPDH (Q3SX04)
- Brucella suis biovar 1 (strain 1330): BR0337 (Q8G2I3)
- Burkholderia ambifaria (strain ATCC BAA-244 / DSM 16087 / CCUG 44356 / LMG 19182 / AMMD) (Burkholderia cepacia (strain AMMD)): Bamb_3769 (Q0B950)
- Burkholderia cenocepacia (strain HI2424): lhpH (A0B0B8)
- Colwellia psychrerythraea (strain 34H / ATCC BAA-681) (Vibrio psychroerythus): lhpH (Q485S0)
- Gillisella ampelina (strain ATCC BAA-846 / DSM 112012 / S4) (Agrobacterium vitis): Avi_7022 (B9K4G4)
- Homo sapiens (Human): L3HYPDH (Q96EM0)
- Mus musculus (Mouse): L3hypdh (Q9CXA2)
- Paracoccus denitrificans (strain Pd 1222): Pden_1184 (A1B195)
- Pongo abelii (Sumatran orangutan) (Pongo pygmaeus abelii): L3HYPDH (Q5RC28)
- Pseudomonas aeruginosa (strain ATCC 15692 / DSM 22644 / CIP 104116 / JCM 14847 / LMG 12228 / 1C / PRS 101 / PAO1): lhpL (Q9I489)
- Rhizobium meliloti (strain 1021) (Ensifer meliloti) (Sinorhizobium meliloti): RB0260 (Q92WR9)
- Roseibium aggregatum (strain ATCC 25650 / DSM 13394 / JCM 20685 / NBRC 16684 / NCIMB 2208 / IAM 12614 / B1) (Stappia aggregata): SIAM614_28502 (A0NXQ9)
- Saccoglossus kowalevskii (Acorn worm): l3hypdh (P0DKB4)
- Shewanella pealeana (strain ATCC 700345 / ANG-SQ1): Spea_1705 (A8H392)
- Shewanella woodyi (strain ATCC 51908 / MS32): Swoo_2821 (B1KJ76)
- Xenopus tropicalis (Western clawed frog) (Silurana tropicalis): l3hypdh (Q66II5)
